NEDD8 (NEDD8 ubiquitin like modifier)
Homo sapiens, CollecTRI2

Regulator class: candidate transcription cofactor
Content: signed links from curated resources and from text mining of abstracts (ExTRI2); counts in brackets are statements of an increase or a decrease

Activated targets (20):
- IL31RA (interleukin 31 receptor A): ExTRI2 (2 up, 0 down); PMID 18851830, 31406256, 19250909, 25899169, 29958295
- RNF168 (ring finger protein 168): ExTRI2; PMID 24634510
- RCAN1 (regulator of calcineurin 1): ExTRI2; PMID 23118980
- BTRC (beta-transducin repeat containing E3 ubiquitin protein ligase): ExTRI2; PMID 14676825
- SMURF1 (SMAD specific E3 ubiquitin protein ligase 1): ExTRI2; PMID 24821572, 28169289
- CASP1 (caspase 1): ExTRI2; PMID 25452302
- TRAF1 (TNF receptor associated factor 1): ExTRI2; PMID 24600451
- IFNB1 (interferon beta 1): ExTRI2; PMID 26895833
- COPS5 (COP9 signalosome subunit 5): ExTRI2; PMID 31444342
- TP53 (tumor protein p53): ExTRI2 (2 up, 1 down); PMID 20554519, 22081073, 22895816, 22608973, 16925948, 15242646, 25867069, 23105008 and 1 more
- CFLAR (CASP8 and FADD like apoptosis regulator): ExTRI2; PMID 21914854
- KDR (kinase insert domain receptor): ExTRI2; PMID 28216678
- HIF1A (hypoxia inducible factor 1 subunit alpha): ExTRI2; PMID 22608973, 21193393
- CDKN1B (cyclin dependent kinase inhibitor 1B): ExTRI2; PMID 10772955, 10781063
- NFKB1 (nuclear factor kappa B subunit 1): ExTRI2; PMID 11953428
- ERBB2 (erb-b2 receptor tyrosine kinase 2): ExTRI2; PMID 36632463
- AKIP1 (A-kinase interacting protein 1): ExTRI2; PMID 16998474
- UBE2F (ubiquitin conjugating enzyme E2 F (putative)): ExTRI2; PMID 33184273
- AHR (aryl hydrocarbon receptor): ExTRI2; PMID 12215427
- HSPA4 (heat shock protein family A (Hsp70) member 4): ExTRI2; PMID 34156462

Repressed targets (11):
- ATF4 (activating transcription factor 4): ExTRI2; PMID 28450112
- CD274 (CD274 molecule): ExTRI2; PMID 38142436
- CDKN1A (cyclin dependent kinase inhibitor 1A): ExTRI2 (1 up, 2 down); PMID 26156395, 31907687, 14532004
- DCTN6 (dynactin subunit 6): ExTRI2 (1 up, 2 down); PMID 31907687, 21779466, 10772955, 31406256
- KHNYN (KH and NYN domain containing): ExTRI2; PMID 36633408
- MORF4L1 (mortality factor 4 like 1): ExTRI2; PMID 22038470
- MRFAP1 (Morf4 family associated protein 1): ExTRI2 (0 up, 2 down); PMID 29228602, 22038470
- NFKBIA (NFKB inhibitor alpha): ExTRI2; PMID 10713156
- NUB1 (negative regulator of ubiquitin like proteins 1): ExTRI2; PMID 24596939, 12816948
- PARP1 (poly(ADP-ribose) polymerase 1): ExTRI2 (1 up, 2 down); PMID 30804002
- WEE1 (WEE1 G2 checkpoint kinase): ExTRI2; PMID 31907687

Targets with no sign in the literature, given a positive sign by the database's default rules (34):
- MAP3K7 (mitogen-activated protein kinase kinase kinase 7): ExTRI2; PMID 32819610
- CDT1 (chromatin licensing and DNA replication factor 1): ExTRI2; PMID 21779466
- HDAC2 (histone deacetylase 2): ExTRI2; PMID 25655932
- RAD18 (RAD18 E3 ubiquitin protein ligase): ExTRI2; PMID 30563767
- EGFR (epidermal growth factor receptor): ExTRI2; PMID 17119158, 23105008, 16735510
- CACUL1 (CDK2 associated cullin domain 1): ExTRI2; PMID 15021886, 16275320, 10597293, 19509147, 9694792, 23824602, 33898451, 12730221 and 4 more
- UBE2S (ubiquitin conjugating enzyme E2 S): ExTRI2; PMID 19328766
- PRKDC (protein kinase, DNA-activated, catalytic subunit): ExTRI2; PMID 32457294
- CFTR (CF transmembrane conductance regulator): ExTRI2; PMID 27756846
- MDM2 (MDM2 proto-oncogene): ExTRI2; PMID 19784069
- MYD88 (MYD88 innate immune signal transduction adaptor): ExTRI2; PMID 27864145
- CUL5 (cullin 5): ExTRI2; PMID 19917606, 21635549
- TP73 (tumor protein p73): ExTRI2; PMID 23105008
- FUBP1 (far upstream element binding protein 1): ExTRI2; PMID 29499133
- CUL2 (cullin 2): ExTRI2; PMID 10585493, 10092517, 10828074, 25326537
- JUNB (JunB proto-oncogene, AP-1 transcription factor subunit): ExTRI2; PMID 27245101
- CUL1 (cullin 1): ExTRI2; PMID 29345925, 10828074, 10713156, 19245792
- CAV1 (caveolin 1): ExTRI2; PMID 29301501
- CUL7 (cullin 7): ExTRI2; PMID 29632206
- CASP7 (caspase 7): ExTRI2; PMID 22584050, 22608973
- RBX1 (ring-box 1): ExTRI2; PMID 34654435
- CEBPA (CCAAT enhancer binding protein alpha): ExTRI2; PMID 19281774
- UBA3 (ubiquitin like modifier activating enzyme 3): ExTRI2; PMID 10207026
- UBE2M (ubiquitin conjugating enzyme E2 M): ExTRI2; PMID 14674885, 16275315, 28475037
- HDAC1 (histone deacetylase 1): ExTRI2; PMID 31358016
- CKS1B (CDC28 protein kinase regulatory subunit 1B): ExTRI2; PMID 26156395
- PPARG (peroxisome proliferator activated receptor gamma): ExTRI2; PMID 19281774
- RPL11 (ribosomal protein L11): ExTRI2; PMID 23776465
- UBE2K (ubiquitin conjugating enzyme E2 K): ExTRI2; PMID 29345925
- GADD45A (growth arrest and DNA damage inducible alpha): ExTRI2; PMID 32819610
- PCNA (proliferating cell nuclear antigen): ExTRI2; PMID 28831681
- RPS14 (ribosomal protein S14): ExTRI2; PMID 23246961
- CUL3 (cullin 3): ExTRI2; PMID 27987332
- CUL4A (cullin 4A): ExTRI2; PMID 9694792
